Network: Tetrahydrobiopterin biosynthesis, BH4OH to BH4
KEGG network element N00705, Homo sapiens
Type: Reference

## Definition
BH4OH -- PCBD1/2 >> QDPR -> BH4

## Steps
1. BH4OH (4a-Hydroxytetrahydrobiopterin) is converted or moved to BH4 (Tetrahydrobiopterin) by PCBD1/2 (PCBD1, PCBD2), then QDPR.

## Metabolites
- 4a-Hydroxytetrahydrobiopterin (C15522)
- Tetrahydrobiopterin (C00272)

## Genes
- PCBD1; pterin-4 alpha-carbinolamine dehydratase 1 (GeneID 5092)
- PCBD2; pterin-4 alpha-carbinolamine dehydratase 2 (GeneID 84105)
- QDPR; quinoid dihydropteridine reductase (GeneID 5860)

## Network maps
- Phenylalanine and tyrosine metabolism (nt06016)

## Pathways
- Folate biosynthesis (hsa00790)
